EC 3.4.24.23: matrilysin (BRENDA) (part 6 of 10)
Source tissue in Homo sapiens: Ishikawa cell (endometrial carcinoma-derived cell line) [Berton 2007]; blood vessel [Miyata 2006]; carcinoma cell (MMP-7 expression analysis, the expression level is increased compared to normal cells) [Miyata 2006]; epithelial cell (MMP-7 expression analysis) [Miyata 2006]; immunohistochemic analysis [Miyata 2006, Garalla 2018]; renal cell carcinoma cell [Miyata 2006]; colonic adenocarcinoma cell (MMP-7 overexpression in carcinomas compared to healthy tissue, mucosal, tubular, tubulovillous, or villous colonic adenoma subtypes, MMP-7 expression analysis, overview) [Kirimlioglu 2006]; cervix [Gorodeski 2007]; epithelial cell (vaginal-cervical epithelial cells secrete constitutively MMP-7 into the luminal solution) [Gorodeski 2007]; vagina [Gorodeski 2007]; epithelium (MMP-7 is uniquely produced in epithelia) [McCaig 2006]; gastric gland [McCaig 2006]; myofibroblast (primary) [McCaig 2006]; stomach [McCaig 2006, Achyut 2009]; epithelium [Patraki 2008, Sier 2008, Goswami 2009, Ryu 2009, Souza Freitas 2009, Amir 2009, Xiao 2016]; kidney (higher expression in epithelium compared to stroma, expression in proximal and distal convoluted tubules and collecting duct, and weakly in renal corpuscles and mesangial cells, podocytes, and Bowman's capsule of glomerules, overview) [Patraki 2008]; renal cell carcinoma cell (higher expression of MMP-7 in RCC subtypes, i.e. chromophobe, renal papillary and oncocytomas, compared to benign epithelial neoplasias, overview) [Patraki 2008]; lung [Liu 2007]; non-small cell lung cancer cell (MMP-7 expression analysis of 106 different samples, higher enzyme levels in squamous compared to adenocarcinomas, MMP-7 expression increases the cell proliferation and is correlated to Wnt1 expression,overview) [Liu 2007]; carcinoma cell [Sier 2008, Ito 2007, Ishikawa 2017, Li 2015]; cervical cancer cell [Sier 2008]; endothelial cell (sprouting, of different cancers, the endothelial enzyme is associated with CD34 and/or CD105 expression) [Sier 2008]; umbilical vein endothelial cell (stimulated by VEGF, no MMP-7 expression in unstimulated HUVEC) [Sier 2008]; brain tumor cell (primary tumors) [Rome 2007]; glioblastoma cell [Rome 2007]; glioma cell (highly variable MMP-7 expression in the glioma population) [Rome 2007]; U-87MG cell [Rome 2007]; brain [Szklarczyk 2007]; commercial preparation (active, recombinant) [Szklarczyk 2007]; fibroblast (stromal) [Ito 2007]; carcinoma cell (secretion of the enzyme) [Ichikawa 2006]
Source tissue in Homo sapiens: umbilical vein endothelial cell (expression analysis, overview) [Ichikawa 2006]; amnion (MMP-7 activity is higher in amnion from premature rupture of membranes compared to cesarean delivery, overview) [Nishihara 2008]; chorion [Nishihara 2008]; decidua [Nishihara 2008]; fetus (expression and activity of MMP-7 in fetal membranes during premature rupture of membranes, immunohistochemic analysis, overview) [Nishihara 2008]; commercial preparation (recombinant enzyme) [Tsunezumi 2008, Tsunezumi 2009, Liu 2008a, Liu 2008b, Keles 2014, Yamamoto 2014, Li 2015]; respiratory epithelium cell [Goswami 2009]; SW-620 cell (colon cancer cell line, high levels of MMP-7) [Dunn 2009]; colorectal adenocarcinoma cell [Gomes 2009, Adachi 2009]; adenoid cystic carcinoma cell [Luukkaa 2010]; salivary duct carcinoma cell [Luukkaa 2010]; salivary gland cancer cell (analysis of expression of MMP-7 by immunohistochemistry, overview) [Luukkaa 2010]; salivary gland cancer cell (acinic cell carcinoma cell) [Luukkaa 2010]; A-549 cell [Wang 2009a, Liu 2013]; lung adenocarcinoma cell [Wang 2009a]; lung cancer cell [Wang 2009a]; matrilysin-1 is expressed in injured lung and in cancer but not in normal epithelia and cell line BEAS-2B [Wang 2009a]; NCI-H23 cell [Wang 2009a]; prostate cancer cell (MMP-7 expression analysis semiquantitatively by immunohistochemistry in prostate cancer. E1AF, an ets-oncogene family transcription factor, expression correlates with that of MMP-7) [Maruta 2009]; AGS cell [Zhao 2009]; gastric cancer cell (primary specimen, overexpression of MMP-7, realtime PCR, RT-PCR or Western blotting analysis) [Zhao 2009]; KATO-III cell [Zhao 2009]; MKN-1 cell [Zhao 2009]; MMP-7 expression analysis in gastric cancer cell lines, overview [Zhao 2009]; NCI-N87 cell [Zhao 2009]; serum (the serum MMP-7 level is significantly higher in the patients with cholangiocarcinoma compared to benign biliary tract disease patients) [Leelawat 2009]; basal cell carcinoma cell [Hartmann-Petersen 2009]; epidermis (low expression of MMP-7, which is induced by physiological processes such as wound healing, but also malignant transformation of epidermal cells) [Hartmann-Petersen 2009]; keratinocyte [Hartmann-Petersen 2009]; skin cancer cell [Hartmann-Petersen 2009]; squamous cell carcinoma cell [Hartmann-Petersen 2009]; colorectal cancer cell (more expression of cyclooxygenase 2 and matrix metalloproteinase 7 is correlated in colorectal cancer, analysis of COX-2 and MMP-7 RNA in feces from patients, overview) [Takai 2009]
Source tissue in Homo sapiens: lung cancer cell (expression levels of fibulin-5 and MMP-7 are inversely correlated in lung tumors) [Yue 2009]; NCI-H1299 cell [Yue 2009]; NCI-H460 cell [Yue 2009]; bone cancer cell (the matrix metalloproteinases MMP-2, MMP-3, MMP-7, MMP-9, and MMP-13 are highly expressed in the tumor-bone microenvironment, and, of these, MMP-7 and MMP-9 are found to be localized to bone-resorbing osteoclasts in human breast-to-bone metastases) [Thiolloy 2009]; osteoclast [Thiolloy 2009]; BxPC-3 cell [Adachi 2009]; gastric adenocarcinoma cell [Adachi 2009]; gastrointestinal cancer cell [Adachi 2009]; MKN-45 cell [Adachi 2009]; pancreatic adenocarcinoma cell [Adachi 2009]; MMP-7 activity is significantly higher in atherosclerotic plaques than internal mammary arteries [Williams 2010]; vascular smooth muscle cell [Williams 2010]; uterine endometrium [Yi 2010, Amir 2009]; mononuclear cell (frp, peripheral blood) [Anand 2009]; serum (from healthy persons and patients with type 2 diabetes) [Ban 2010]; serum (cancer patients have higher serum levels of MMP-3 and MMP-7 than those with duodenal ulcer and gastritis, overview) [Yeh 2010]; gastrointestinal tract [Achyut 2009]; blood (from umbilical cord, MMP-7 quantification, overview) [Galewska 2010]; serum (from umbilical cord, MMP-7 quantification, overview) [Galewska 2010]; salivary gland cancer cell (from patients from Canada and Finland. Average indices of MMP-7 in epithelial cells are higher than in myoepithelial cells, but a significant association to the disease does not exist) [Luukkaa 2009]; hepatocyte [Hung 2009]; liver [Hung 2009]; MMP-7 expression analysis in healthy persons and liver cirrhosis patients, overview [Hung 2009]; renal cancer cell [Miyata 2009]; ovary [Matsuzaki 2010]; uterine endometrium (MMP-7 levels in eutopic and ectopic endometriose, overview. MMP-7 expression levels are significantly higher in the endometrial epithelial cells from women with deep infiltrating endometriosis compared with those isolated from the endometria of patients with only superficial peritoneal endometriosis, uterine myomas or normal endometrium, in the proliferative, late secretory and menstrual phases. MMP-7 protein expression is detected in the ectopic endometrial epithelial cells of samples of deep infiltrating endometriosis, of ovarian endometriosis, of black peritoneal lesions, and of red peritoneal lesions. MMP-7 protein expression in epithelial cells is significantly higher in red peritoneal lesions compared with that of deep infiltrating endometriosis, ovarian endometriosis and black peritoneal lesions, in all phases of the menstrual cycle, quantitative real-time RT-PCR and immunohistochemical analysis, overview) [Matsuzaki 2010]
Source tissue in Homo sapiens: uterus [Matsuzaki 2010]; serum (circulating MMP-7 serum concentration is significantly elevated in patients with distant metastasis of prostate cancer, overview) [Szarvas 2010]; colonic adenocarcinoma cell [Ryu 2009, Prior 2015]; HT-29 cell (MMP-7 expression analysis in estrogen-dependently proliferating cells, overview) [Fang 2009]; macrophage (primary, monocyte-derived) [Rand 2009]; epithelial lining fluid (i.e. ELF, proMMP-7 protein is not detectable in any of the 3 HIV1- groups, including HIV1- smokers with early emphysema. In contrast, ELF pro-MMP-7 is readily detectable in the ELF of HIV1+ smokers with early emphysema) [Kaner 2009]; lung (HIV1- smokers with early emphysema have a trend toward increased relative alveolar matrilysin/MMP-7 gene expression compared with HIV1- healthy smokers and HIV1- healthy nonsmokers. HIV1+ smokers with early emphysema have significantly higher relative expression of alveolar mucosa MMP-7 than both HIV1- healthy smokers and HIV1- healthy nonsmokers. HIV1+ smokers with early emphysema have increased expression over and above the increase in HIV- smokers with early emphysema, overview) [Kaner 2009]; carcinoma cell (carcinoma in situ, MMP-7+ cells are spread over the whole epithelial layer) [Tilakaratne 2009]; epithelium (expression of MMP-7 in the normal oral mucosal epithelium is restricted mainly to the parabasal layers) [Tilakaratne 2009]; heparan sulfate proteoglycans, especially perlecan, are extracellular docking molecules for MMP-7 [Tilakaratne 2009]; oral epithelial cell (strong expression of MMP-7 in epithelial dysplasia with a two-phase appearance: a clear demarcation of MMP-7-immunopositive (+) lower dysplastic/basaloid cells from non-positive upper keratinized cells) [Tilakaratne 2009]; squamous cell carcinoma cell (MMP-7 positivity is reduced from carcinoma cells but instead appears in stromal cells) [Tilakaratne 2009]; fibroblast (gingival) [Zeldich 2010]; gingiva (connective tissue) [Zeldich 2010]; MMP-7 expression analysis in gingival tissue, overview [Zeldich 2010]; serum [Zohny 2009]; adenocarcinoma cell (high MMP-7 expression level) [Scherer 2009]; intestine [Scherer 2009]; SW-480 cell [Scherer 2009]; salivary duct cancer cell [Ansell 2009]; adenomatoid odontogenic tumor cell (immunohistochemical expression analysis of MMP-7 in the tumor epithelium and stroma, overview) [Souza Freitas 2009]; ameloblastoma cell (immunohistochemical expression analysis of MMP-7 in the tumor epithelium and stroma, overview) [Souza Freitas 2009]
Source tissue in Homo sapiens: HCT-116 cell (wild-type HCT-116 and oxaliplatin-resistant RHCT-116 p53 positive- and p53 negative cell lines) [Almendro 2009]; HT-29 cell (wild-type HT-29 and oxaliplatin-resistant RHT-29 cell lines) [Almendro 2009]; MMP7 basal expression is higher in the oxaliplatin-resistant compared to the parental cell lines [Almendro 2009]; oviduct [Amir 2009]; uterus (MMP7 expression during the menstrual cycle in the human endometrium and fallopian tube, overview. The level of MMP7 secretion is highest in the secretory phase, although the difference from the proliferative phase does not reach statistical significance, neither in the endometrium nor in the fallopian tube) [Amir 2009]; gastric cancer cell (high expression level) [Koskensalo 2010]; biliary duct cancer cell (immunohistochemic detection of MMP7 expression in biliary tract cancer, semi-quantitative RT-PCR and real-time RT-PCR, overview) [Oka 2009]; colorectal cancer cell from patients undergoing total colonoscopy [Ohtani 2009]; HCT-116 cell [Choi 2012]; Colo-201 cell [Yamamoto 2010, Ishikawa 2017]; endothelial cell [Rath 2010]; leukocyte (infiltrating) [Rath 2010]; quantitative enzyme expression in ulcerative colitis patients and healthy humans, 35 samples, overview [Rath 2010]; in colon cancer in neoplastic cells but not in stromal cells, enzyme expression and immunohistochemic analysis, overview [Keles 2014]; prostate cancer cell line (invasive prostate cancer cells, high enzyme expression level) [Grindel 2014]; colon cancer cell (MMP7 is secreted mainly by tumor cells instead of matrix cells in colorectal cancer) [Huang 2014]; colorectal cancer cell (MMP7 is secreted mainly by tumor cells instead of matrix cells in colorectal cancer) [Huang 2014]; SW-620 cell [Huang 2014]; colorectal cancer cell (MMP-7 is overexpressed in colorectal cancer) [Fuksiewicz 2015]; profile of metalloproteinases expression changes during colorectal cancer development, expecially of MMP-7, MMP-9, MMP-1, and their inhibitor TIMP-1, overview [Fuksiewicz 2015]; HK-2 cell [Xiao 2016]; kidney [Xiao 2016]; mesenchyme [Xiao 2016]; renal tubule epithelium [Xiao 2016]; kidney (MMP-7 is induced in renal tubules following ischemia/reperfusion injury or cisplatin administration, and in folic acid-induced acute kidney injury (AKI)) [Fu 2019]; colorectal cancer cell (YAP is a critical regulatory factor in upregulating MMP-7 expression on the stiffer substrate in colorectal cancer) [Nukuda 2015]; T-84 cell [Nukuda 2015]
Source tissue in Homo sapiens: epithelial cell (predominantly expressed) [Garalla 2018]; esophageal adenocarcinoma cell [Garalla 2018]; esophagus [Garalla 2018]; myofibroblast (esophageal, expression of proMMP-7 but not secretion in myofibroblasts) [Garalla 2018]; OE-33 cell (high constitutive secretion of proMMP-7 in the EAC cell line, dependent on phosphatidylinositol (PI) 3-kinase, inhibited by PI 3-kinase inhibitor LY294002 but not by inhibitors of protein kinase C, or MAP kinase activation) [Garalla 2018]; colonic adenocarcinoma cell (overexpression of MMP-7) [Jang 2019]; MMP-7 is overexpressed in a variety of epithelial cancers, such as stomach, liver, pancreatic, and colon cancer [Jang 2019]; Colo-205 cell [Prior 2015]
Post-translational modification in Homo sapiens: proteolytic modification (colocalization and interaction of pro-enzyme with C-terminal extracellular loop of CD151. Enzyme is captured and activated on cell membranes through the interaction with CD151) [Shiomi 2005]; proteolytic modification (Pro-MM-7 is proteolytically activated prior to secretion) [Gorodeski 2007]; proteolytic modification (proMMP7 needs to be activated to the mature active MMP7) [Ulmer 2010]; proteolytic modification (promatrilysin shows autolytic activation, promatrilysin activation is regulated by sulfated glycosaminoglycans, overview. Presence of chondroitin-4,6-sulfate markedly accelerates activation of promatrilysin. Chondroitin-4,6-sulfate and heparin also markedly accelerates the ability of active wild-type matrilysin to cleave inactive promatrilysin) [Ra 2009]; proteolytic modification (syndecan-2 potentiates the enzymatic activity of pro-MMP-7 by activating its processing into the active MMP-7) [Ryu 2009]; proteolytic modification (MMP-7 is activated from a pro-MMP-7 form) [Kaner 2009]; proteolytic modification (the inactive pre-proenzyme is cleaved to the pro-peptide, which is then activated when the propeptide residue Cys70 binds to the active site Zn2+) [Muta 2010]; proteolytic modification (the enzyme is matured by proteolytic cleavage, the mature MMP-7 comprises Tyr78-Lys250) [Samukange 2014]; proteolytic modification (Tyr51 of the syndecan-2 extracellular domain mediates its interaction with and a and activating processing of pro-MMP-7 and regulates MMP-7-dependent syndecan-2 functions) [Jang 2019]; proteolytic modification (binding of bilayered micelles induces allosteric activation and conformational change in the auto-inhibitory peptide and the adjacent scissile site, illustrating a potential intermediate in the activation of the zymogen) [Prior 2015]

References:
[Shiomi 2005] Shiomi, T.; Inoki, I.; Kataoka, F.; Ohtsuka, T.; Hashimoto, G.; Nemori, R.; Okada, Y. Pericellular activation of proMMP-7 (promatrilysin-1) through interaction with CD151 (2005), Lab. Invest., 85, 1489-1506.
[Berton 2007] Berton, A.; Selvais, C.; Lemoine, P.; Henriet, P.; Courtoy, P.J.; Marbaix, E.; Emonard, H. Binding of matrilysin-1 to human epithelial cells promotes its activity (2007), Cell. Mol. Life Sci., 64, 610-620.
[Miyata 2006] Miyata, Y.; Iwata, T.; Ohba, K.; Kanda, S.; Nishikido, M.; Kanetake, H. Expression of matrix metalloproteinase-7 on cancer cells and tissue endothelial cells in renal cell carcinoma: prognostic implications and clinical significance for invasion and metastasis (2006), Clin. Cancer Res., 12, 6998-7003.
[Kirimlioglu 2006] Kirimlioglu, H.; Kirimlioglu, V.; Yilmaz, S.; Sagir, V.; Coban, S.; Turkmen, E.; Hilmioglu, F. Role of matrix metalloproteinase-7 in colorectal adenomas (2006), Digest. Dis. Sci., 51, 2068-2072.
[Gorodeski 2007] Gorodeski, G.I. Estrogen decrease in tight junctional resistance involves matrix-metalloproteinase-7-mediated remodeling of occludin (2007), Endocrinology, 148, 218-231.
[McCaig 2006] McCaig, C.; Duval, C.; Hemers, E.; Steele, I.; Pritchard, D.M.; Przemeck, S.; Dimaline, R.; Ahmed, S.; Bodger, K.; Kerrigan, D.D.; Wang, T.C.; Dockray, G.J.; Varro, A. The role of matrix metalloproteinase-7 in redefining the gastric microenvironment in response to Helicobacter pylori (2006), Gastroenterology, 130, 1754-1763.
[Patraki 2008] Patraki, E.; Cardillo, M.R. Quantitative immunohistochemical analysis of matrilysin 1 (MMP-7) in various renal cell carcinoma subtypes (2008), Int. J. Immunopathol. Pharmacol., 20, 697-705.
[Liu 2007] Liu, D.; Nakano, J.; Ishikawa, S.; Yokomise, H.; Ueno, M.; Kadota, K.; Urushihara, M.; Huang, C.L. Overexpression of matrix metalloproteinase-7 (MMP-7) correlates with tumor proliferation, and a poor prognosis in non-small cell lung cancer (2007), Lung Cancer, 58, 384-391.
[Sier 2008] Sier, C.F.; Hawinkels, L.J.; Zijlmans, H.J.; Zuidwijk, K.; de Jonge-Muller, E.S.; Ferreira, V.; Hanemaaijer, R.; Mulder-Stapel, A.A.; Kenter, G.G.; Verspaget, H.W.; Gorter, A. Endothelium specific matrilysin (MMP-7) expression in human cancers (2008), Matrix Biol., 27, 267-271.
[Rome 2007] Rome, C.; Arsaut, J.; Taris, C.; Couillaud, F.; Loiseau, H. MMP-7 (matrilysin) expression in human brain tumors (2007), Mol. Carcinog., 46, 446-452.
[Szklarczyk 2007] Szklarczyk, A.; Conant, K.; Owens, D.F.; Ravin, R.; McKay, R.D.; Gerfen, C. Matrix metalloproteinase-7 modulates synaptic vesicle recycling and induces atrophy of neuronal synapses (2007), Neuroscience, 149, 87-98.
[Ito 2007] Ito, T.K.; Ishii, G.; Chiba, H.; Ochiai, A. The VEGF angiogenic switch of fibroblasts is regulated by MMP-7 from cancer cells (2007), Oncogene, 26, 7194-7203.
[Ichikawa 2006] Ichikawa, Y.; Ishikawa, T.; Momiyama, N.; Kamiyama, M.; Sakurada, H.; Matsuyama, R.; Hasegawa, S.; Chishima, T.; Hamaguchi, Y.; Fujii, S.; Saito, S.; Kubota, K.; Hasegawa, S.; Ike, H.; Oki, S.; Shimada, H. Matrilysin (MMP-7) degrades VE-cadherin and accelerates accumulation of beta-catenin in the nucleus of human umbilical vein endothelial cells (2006), Oncol. Rep., 15, 311-315.
[Nishihara 2008] Nishihara, S.; Someya, A.; Yonemoto, H.; Ota, A.; Itoh, S.; Nagaoka, I.; Takeda, S. Evaluation of the expression and enzyme activity of matrix metalloproteinase-7 in fetal membranes during premature rupture of membranes at term in humans (2008), Reprod. Sci., 15, 156-165.
[Tsunezumi 2008] Tsunezumi, J.; Yamamoto, K.; Higashi, S.; Miyazaki, K. Matrilysin (matrix metalloprotease-7) cleaves membrane-bound annexin II and enhances binding of tissue-type plasminogen activator to cancer cell surfaces (2008), FEBS J., 275, 4810-4823.
[Tsunezumi 2009] Tsunezumi, J.; Higashi, S.; Miyazaki, K. Matrilysin (MMP-7) cleaves C-type lectin domain family 3 member A (CLEC3A) on tumor cell surface and modulates its cell adhesion activity (2009), J. Cell. Biochem., 106, 693-702.
[Liu 2008a] Liu, H.; Huang, J.; Wu, B.; Zhou, Y.; Zhu, J.; Zhang, T. Matrilysin inhibits proliferation and modulates sensitivity of lung cancer cells to FasL-mediated apoptosis (2008), Med. Oncol., 25, 419-430.
[Liu 2008b] Liu, H.; Zhang, T.; Wu, B.; Huang, J.; Zhou, Y.; Zhu, J. Chronic exposure to exogenous matrilysin induces chemoresistance and enhances Bcl-2 expression in A549 lung adenocarcinoma cells (2008), Mol. Biol. Rep., 36, 2099-2109.
[Goswami 2009] Goswami, S.; Angkasekwinai, P.; Shan, M.; Greenlee, K.J.; Barranco, W.T.; Polikepahad, S.; Seryshev, A.; Song, L.Z.; Redding, D.; Singh, B.; Sur, S.; Woodruff, P.; Dong, C.; Corry, D.B.; Kheradmand, F. Divergent functions for airway epithelial matrix metalloproteinase 7 and retinoic acid in experimental asthma (2009), Nat. Immunol., 10, 496-503.
[Dunn 2009] Dunn, K.M.; Lee, P.K.; Wilson, C.M.; Iida, J.; Wasiluk, K.R.; Hugger, M.; McCarthy, J.B. Inhibition of hyaluronan synthases decreases matrix metalloproteinase-7 (MMP-7) expression and activity (2009), Surgery, 145, 322-329.
[Gomes 2009] Gomes, E.G.; Juca, M.J.; de Menezes, H.L.; Nunes, B.L.; Costa, H.; Lima, F.d.e..O.; Matos, D. Correlation between the immunohistochemical expressions of MMP-1, MMP-7 and VEGF and prognostic factors in colorectal adenocarcinoma (2009), Acta Cir. Bras., 24, 303-310.
[Luukkaa 2010] Luukkaa, H.; Klemi, P.; Hirsimaeki, P.; Vahlberg, T.; Kivisaari, A.; Kaehaeri, V.M.; Grenman, R. Matrix metalloproteinase (MMP)-7 in salivary gland cancer (2010), Acta Oncol., 49, 85-90.
[Wang 2009a] Wang, X.Y.; Demelash, A.; Kim, H.; Jensen-Taubman, S.; Dakir, e.l..H.; Ozbun, L.; Birrer, M.J.; Linnoila, R.I. Matrilysin-1 mediates bronchiolization of alveoli, a potential premalignant change in lung cancer (2009), Am. J. Pathol., 175, 592-604.
[Maruta 2009] Maruta, S.; Sakai, H.; Kanda, S.; Hayashi, T.; Kanetake, H.; Miyata, Y. E1AF expression is associated with extra-prostatic growth and matrix metalloproteinase-7 expression in prostate cancer (2009), APMIS, 117, 791-796.
[Ulmer 2010] Ulmer, T.A.; Keeler, V.; Andre, S.; Gabius, H.J.; Loh, L.; Laferte, S. The tumor-associated antigen 90K/Mac-2-binding protein secreted by human colon carcinoma cells enhances extracellular levels of promatrilysin and is a novel substrate of matrix metalloproteinases-2, -7 (matrilysin) and -9: Implications of proteolytic clea (2010), Biochim. Biophys. Acta, 1800, 336-343.
[Zhao 2009] Zhao, C.; Bu, X.; Zhang, N.; Wang, W. Downregulation of SFRP5 expression and its inverse correlation with those of MMP-7 and MT1-MMP in gastric cancer (2009), BMC Cancer, 9, 224.
[Leelawat 2009] Leelawat, K.; Sakchinabut, S.; Narong, S.; Wannaprasert, J. Detection of serum MMP-7 and MMP-9 in cholangiocarcinoma patients: evaluation of diagnostic accuracy (2009), BMC Gastroenterol., 9, 30-38.
[Hartmann-Petersen 2009] Hartmann-Petersen, S.; Tammi, R.H.; Tammi, M.I.; Kosma, V.M. Depletion of cell surface CD44 in nonmelanoma skin tumours is associated with increased expression of matrix metalloproteinase 7 (2009), Br. J. Dermatol., 160, 1251-1257.
[Takai 2009] Takai, T.; Kanaoka, S.; Yoshida, K.; Hamaya, Y.; Ikuma, M.; Miura, N.; Sugimura, H.; Kajimura, M.; Hishida, A. Fecal cyclooxygenase 2 plus matrix metalloproteinase 7 mRNA assays as a marker for colorectal cancer screening (2009), Cancer Epidemiol. Biomarkers Prev., 18, 1888-1893.
[Yue 2009] Yue, W.; Sun, Q.; Landreneau, R.; Wu, C.; Siegfried, J.M.; Yu, J.; Zhang, L. Fibulin-5 suppresses lung cancer invasion by inhibiting matrix metalloproteinase-7 expression (2009), Cancer Res., 69, 6339-6346.
[Thiolloy 2009] Thiolloy, S.; Halpern, J.; Holt, G.E.; Schwartz, H.S.; Mundy, G.R.; Matrisian, L.M.; Lynch, C.C. Osteoclast-derived matrix metalloproteinase-7, but not matrix metalloproteinase-9, contributes to tumor-induced osteolysis (2009), Cancer Res., 69, 6747-6755.
[Adachi 2009] Adachi, Y.; Li, R.; Yamamoto, H.; Min, Y.; Piao, W.; Wang, Y.; Imsumran, A.; Li, H.; Arimura, Y.; Lee, C.T.; Imai, K.; Carbone, D.P.; Shinomura, Y. Insulin-like growth factor-I receptor blockade reduces the invasiveness of gastrointestinal cancers via blocking production of matrilysin (2009), Carcinogenesis, 30, 1305-1313.
[Williams 2010] Williams, H.; Johnson, J.L.; Jackson, C.L.; White, S.J.; George, S.J. MMP-7 mediates cleavage of N-cadherin and promotes smooth muscle cell apoptosis (2010), Cardiovasc. Res., 87, 137-146.
[Yi 2010] Yi, Y.C.; Chou, P.T.; Chen, L.Y.; Kuo, W.H.; Ho, E.S.; Han, C.P.; Yang, S.F. Matrix metalloproteinase-7 (MMP-7) polymorphism is a risk factor for endometrial cancer susceptibility (2010), Clin. Chem. Lab. Med., 48, 337-344.
[Anand 2009] Anand, S.P.; Selvaraj, P. Effect of 1, 25 dihydroxyvitamin D(3) on matrix metalloproteinases MMP-7, MMP-9 and the inhibitor TIMP-1 in pulmonary tuberculosis (2009), Clin. Immunol., 133, 126-131.
[Ban 2010] Ban, C.R.; Twigg, S.M.; Franjic, B.; Brooks, B.A.; Celermajer, D.; Yue, D.K.; McLennan, S.V. Serum MMP-7 is increased in diabetic renal disease and diabetic diastolic dysfunction (2010), Diabetes Res. Clin. Pract., 87, 335-341.
[Yeh 2010] Yeh, Y.C.; Sheu, B.S.; Cheng, H.C.; Wang, Y.L.; Yang, H.B.; Wu, J.J. Elevated serum matrix metalloproteinase-3 and -7 in H. pylori-related gastric cancer can be biomarkers correlating with a poor survival (2010), Digest. Dis. Sci., 55, 1649-1657.
[Achyut 2009] Achyut, B.R.; Ghoshal, U.C.; Moorchung, N.; Mittal, B. Transforming growth factor-B1 and matrix metalloproteinase-7 promoter variants induce risk for Helicobacter pylori-associated gastric precancerous lesions (2009), DNA Cell Biol., 28, 295-301.
[Galewska 2010] Galewska, Z.; Romanowicz, L.; Jaworski, S.; Ba?kowski, E. Matrix metalloproteinases, MMP-7 and MMP-26, in plasma and serum of control and preeclamptic umbilical cord blood (2010), Eur. J. Obstet. Gynecol. Reprod. Biol., 150, 152-156.
[Luukkaa 2009] Luukkaa, H.; Klemi, P.; Leivo, I.; Maekitie, A.A.; Irish, J.; Gilbert, R.; Perez-Ordonez, B.; Hirsimaeki, P.; Vahlberg, T.; Kivisaari, A.; Kaehaeri, V.M.; Grenman, R. Expression of matrix metalloproteinase-1, -7, -9, -13, Ki-67, and HER-2 in epithelial-myoepithelial salivary gland cancer (2009), Head Neck, 32, 1019-1027.
[Hung 2009] Hung, T.M.; Chang, S.C.; Yu, W.H.; Wang, Y.W.; Huang, C.; Lu, S.C.; Lee, P.H.; Chang, M.F. A novel nonsynonymous variant of matrix metalloproteinase-7 confers risk of liver cirrhosis (2009), Hepatology, 50, 1184-1193.
[Miyata 2009] Miyata, Y.; Sagara, Y.; Kanda, S.; Hayashi, T.; Kanetake, H. Phosphorylated hepatocyte growth factor receptor/c-Met is associated with tumor growth and prognosis in patients with bladder cancer: correlation with matrix metalloproteinase-2 and -7 and E-cadherin (2009), Hum. Pathol., 40, 496-504.
[Matsuzaki 2010] Matsuzaki, S.; Maleysson, E.; Darcha, C. Analysis of matrix metalloproteinase-7 expression in eutopic and ectopic endometrium samples from patients with different forms of endometriosis (2010), Hum. Reprod., 25, 742-750.
[Szarvas 2010] Szarvas, T.; Becker, M.; Vom Dorp, F.; Meschede, J.; Scherag, A.; Bankfalvi, A.; Reis, H.; Schmid, K.W.; Romics, I.; Ruebben, H.; Erguen, S. Elevated serum matrix metalloproteinase 7 levels predict poor prognosis after radical prostatectomy (2010), Int. J. Cancer, 128, 1486-1492.
[Ra 2009] Ra, H.J.; Harju-Baker, S.; Zhang, F.; Linhardt, R.J.; Wilson, C.L.; Parks, W.C. Control of promatrilysin (MMP7) activation and substrate-specific activity by sulfated glycosaminoglycans (2009), J. Biol. Chem., 284, 27924-27932.
[Ryu 2009] Ryu, H.Y.; Lee, J.; Yang, S.; Park, H.; Choi, S.; Jung, K.C.; Lee, S.T.; Seong, J.K.; Han, I.O.; Oh, E.S. Syndecan-2 functions as a docking receptor for pro-matrix metalloproteinase-7 in human colon cancer cells (2009), J. Biol. Chem., 284, 35692-35701.
[Fang 2009] Fang, Y.J.; Pan, Z.Z.; Li, L.R.; Lu, Z.H.; Zhang, L.Y.; Wan, D.S. MMP7 expression regulated by endocrine therapy in ERbeta-positive colon cancer cells (2009), J. Exp. Clin. Cancer Res., 28, 132.
[Rand 2009] Rand, L.; Green, J.A.; Saraiva, L.; Friedland, J.S.; Elkington, P.T. Matrix metalloproteinase-1 is regulated in tuberculosis by a p38 MAPK-dependent, p-aminosalicylic acid-sensitive signaling cascade (2009), J. Immunol., 182, 5865-5872.
[Kaner 2009] Kaner, R.J.; Santiago, F.; Crystal, R.G. Up-regulation of alveolar macrophage matrix metalloproteinases in HIV1(+) smokers with early emphysema (2009), J. Leukoc. Biol., 86, 913-922.
[Tilakaratne 2009] Tilakaratne, W.M.; Kobayashi, T.; Ida-Yonemochi, H.; Swelam, W.; Yamazaki, M.; Mikami, T.; Alvarado, C.G.; Shahidul, A.M.; Maruyama, S.; Cheng, J.; Saku, T. Matrix metalloproteinase 7 and perlecan in oral epithelial dysplasia and carcinoma in situ: an aid for histopathologic recognition of their cell proliferation centers (2009), J. Oral Pathol. Med., 38, 348-355.
[Zeldich 2010] Zeldich, E.; Koren, R.; Dard, M.; Weinberg, E.; Weinreb, M.; Nemcovsky, C.E. Enamel matrix derivative induces the expression of tissue inhibitor of matrix metalloproteinase-3 in human gingival fibroblasts via extracellular signal-regulated kinase (2010), J. Periodontal Res., 45, 200-206.
[Zohny 2009] Zohny, S.F.; Fayed, S.T. Clinical utility of circulating matrix metalloproteinase-7 (MMP-7), CC chemokine ligand 18 (CCL18) and CC chemokine ligand 11 (CCL11) as markers for diagnosis of epithelial ovarian cancer (2009), Med. Oncol., 27, 1246-1253.
[Scherer 2009] Scherer, R.L.; VanSaun, M.N.; McIntyre, J.O.; Matrisian, L.M. Optical imaging of matrix metalloproteinase-7 activity in vivo using a proteolytic nanobeacon (2009), Mol. Imaging, 7, 118-131.
[Ansell 2009] Ansell, A.; Jerhammar, F.; Ceder, R.; Grafstroem, R.; Grenman, R.; Roberg, K. Matrix metalloproteinase-7 and -13 expression associate to cisplatin resistance in head and neck cancer cell lines (2009), Oral Oncol., 45, 866-871.
[Souza Freitas 2009] Souza Freitas, V.; Ferreira de Araujo, C.R.; Alves, P.M.; de Souza, L.B.; Galvao, H.C.; de Almeida Freitas, R. Immunohistochemical expression of matrilysins (MMP-7 and MMP-26) in ameloblastomas and adenomatoid odontogenic tumors (2009), Oral Surg. Oral Med. Oral Pathol. Oral Radiol. Endod., 108, 417-424.
[Almendro 2009] Almendro, V.; Ametller, E.; Garcia-Recio, S.; Collazo, O.; Casas, I.; Auge, J.M.; Maurel, J.; Gascon, P. The role of MMP7 and its cross-talk with the FAS/FASL system during the acquisition of chemoresistance to oxaliplatin (2009), PLoS ONE, 4, e4728.
[Amir 2009] Amir, M.; Romano, S.; Goldman, S.; Shalev, E. Plexin-B1, glycodelin and MMP7 expression in the human fallopian tube and in the endometrium (2009), Reprod. Biol. Endocrinol., 7, 152.
[Koskensalo 2010] Koskensalo, S.; Mrena, J.; Wiksten, J.P.; Nordling, S.; Kokkola, A.; Hagstroem, J.; Haglund, C. MMP-7 overexpression is an independent prognostic marker in gastric cancer (2010), Tumour Biol., 31, 149-155.
[Oka 2009] Oka, T.; Yamamoto, H.; Sasaki, S.; Ii, M.; Hizaki, K.; Taniguchi, H.; Adachi, Y.; Imai, K.; Shinomura, Y. Overexpression of beta3/gamma2 chains of laminin-5 and MMP7 in biliary cancer (2009), World J. Gastroenterol., 15, 3865-3873.
[Ohtani 2009] Ohtani, H.; Maeda, N.; Murawaki, Y. Functional polymorphisms in the promoter regions of matrix metalloproteinase-2,-3,-7,-9 and TNF-alpha Genes, and the risk of colorectal neoplasm in Japanese (2009), Yonago Acta Med., 52, 47-56.
[Choi 2012] Choi, S.; Kim, J.Y.; Park, J.H.; Lee, S.T.; Han, I.O.; Oh, E.S. The matrix metalloproteinase-7 regulates the extracellular shedding of syndecan-2 from colon cancer cells (2012), Biochem. Biophys. Res. Commun., 417, 1260-1264.
[Muta 2010] Muta, Y.; Yasui, N.; Matsumiya, Y.; Kubo, M.; Inouye, K. Expression in Escherichia coli, refolding, and purification of the recombinant mature form of human matrix metalloproteinase 7 (MMP-7) (2010), Biosci. Biotechnol. Biochem., 74, 2515-2517.
[Yamamoto 2010] Yamamoto, K.; Miyazaki, K.; Higashi, S. Cholesterol sulfate alters substrate preference of matrix metalloproteinase-7 and promotes degradations of pericellular laminin-332 and fibronectin (2010), J. Biol. Chem., 285, 28862-28873.
[Rath 2010] Rath, T.; Roderfeld, M.; Halwe, J.M.; Tschuschner, A.; Roeb, E.; Graf, J. Cellular sources of MMP-7, MMP-13 and MMP-28 in ulcerative colitis (2010), Scand. J. Gastroenterol., 45, 1186-1196.
[Samukange 2014] Samukange, V.; Yasukawa, K.; Inouye, K. Effects of heparin and cholesterol sulfate on the activity and stability of human matrix metalloproteinase 7 (2014), Biosci. Biotechnol. Biochem., 78, 41-48.
[Liu 2013] Liu, Y.; Tan, H.; Yan, H.; Song, X. Design, synthesis and biological evaluation Of 3,9-diazatetraasteranes as novel matrilysin inhibitors (2013), Chem. Biol. Drug Des., 82, 567-578.
[Keles 2014] Keles, D.; Arslan, B.; Terzi, C.; Tekmen, I.; Dursun, E.; Altungoz, O.; Oktay, G. Expression and activity levels of matrix metalloproteinase-7 and in situ localization of caseinolytic activity in colorectal cancer (2014), Clin. Biochem., 47, 1265-1271.
[Yamamoto 2014] Yamamoto, K.; Miyazaki, K.; Higashi, S. Pericellular proteolysis by matrix metalloproteinase-7 is differentially modulated by cholesterol sulfate, sulfatide, and cardiolipin (2014), FEBS J., 281, 3346-3356.
[Grindel 2014] Grindel, B.; Martinez, J.; Pennington, C.; Muldoon, M.; Stave, J.; Chung, L.; Farach-Carson, M. Matrilysin/matrix metalloproteinase-7(MMP7) cleavage of perlecan/HSPG2 creates a molecular switch to alter prostate cancer cell behavior (2014), Matrix Biol., 36, 64-76.
[Huang 2014] Huang, Y.; Yu, H.; Lei, H.; Xie, C.; Zhong, Y. Matrix metalloproteinase 7 is a useful marker for 5-fluorouracil-based adjuvant chemotherapy in stage II and stage III colorectal cancer patients (2014), Med. Oncol., 31, 824.
[Fuksiewicz 2015] Fuksiewicz, M.; Kotowicz, B.; Rutkowski, A.; Kowalska, M. The matrix metalloproteinase-7 and pro-enzyme of metalloproteinase-1 as a potential marker for patients with rectal cancer without distant metastasis (2015), Tumor Biol., 36, 3629-3635.
[Xiao 2016] Xiao, Z.; Chen, C.; Meng, T.; Zhang, W.; Zhou, Q. Resveratrol attenuates renal injury and fibrosis by inhibiting transforming growth factor-beta pathway on matrix metalloproteinase 7 (2016), Exp. Biol. Med. (Maywood), 241, 140-146 .
[Ishikawa 2017] Ishikawa, T.; Kimura, Y.; Hirano, H.; Higashi, S. Matrix metalloproteinase-7 induces homotypic tumor cell aggregation via proteolytic cleavage of the membrane-bound Kunitz-type inhibitor HAI-1 (2017), J. Biol. Chem., 292, 20769-20784 .
[Fu 2019] Fu, H.; Zhou, D.; Zhu, H.; Liao, J.; Lin, L.; Hong, X.; Hou, F.F.; Liu, Y. Matrix metalloproteinase-7 protects against acute kidney injury by priming renal tubules for survival and regeneration (2019), Kidney Int., 95, 1167-1180 .
[Nukuda 2015] Nukuda, A.; Sasaki, C.; Ishihara, S.; Mizutani, T.; Nakamura, K.; Ayabe, T.; Kawabata, K.; Haga, H. Stiff substrates increase YAP-signaling-mediated matrix metalloproteinase-7 expression (2015), Oncogenesis, 4, e165 .
[Garalla 2018] Garalla, H.M.; Lertkowit, N.; Tiszlavicz, L.; Reisz, Z.; Holmberg, C.; Beynon, R.; Simpson, D.; Varga, A.; Kumar, J.D.; Dodd, S.; Pritchard, D.M.; Moore, A.R.; Rosztoczy, A.I.; Wittman, T.; Simpson, A.; Dockray, G.J.; Varro, A. Matrix metalloproteinase (MMP)-7 in Barrett's esophagus and esophageal adenocarcinoma expression, metabolism, and functional significance (2018), Physiol. Rep., 6, e13683 .
[Li 2015] Li, M.; Zhang, Y.; Tian, H.; Zheng, M.; Yang, M.; Fang, H.; Xie, Y.; Jin, J. Nitro-based selective inhibitors against matrix metalloproteinase-7 over matrix metalloproteinase-1 (2015), RSC Adv., 5, 104725-104732 .
[Jang 2019] Jang, B.; Yun, J.H.; Choi, S.; Park, J.; Shin, D.H.; Lee, S.T.; Lee, W.; Oh, E.S. Tyrosine 51 residue of the syndecan-2 extracellular domain is involved in the interaction with and activation of pro-matrix metalloproteinase-7 (2019), Sci. Rep., 9, 10625 .
[Prior 2015] Prior, S.H.; Fulcher, Y.G.; Koppisetti, R.K.; Jurkevich, A.; Van Doren, S.R. Charge-triggered membrane insertion of matrix metalloproteinase-7, supporter of innate immunity and tumors (2015), Structure, 23, 2099-2110 .